N-Monomethyl-2-aminoethylphosphonate <=> N-Dimethyl-2-aminoethylphosphonate
KEGG reaction R04925

[Equation]
N-Monomethyl-2-aminoethylphosphonate <=> N-Dimethyl-2-aminoethylphosphonate

[Compounds]
- N-Monomethyl-2-aminoethylphosphonate (C05679, C3H10NO3P)
- N-Dimethyl-2-aminoethylphosphonate (C05680, C4H12NO3P)

[Substrate-product pairs]
- N-Monomethyl-2-aminoethylphosphonate / N-Dimethyl-2-aminoethylphosphonate (RC00181)

[Pathways]
- Phosphonate and phosphinate metabolism (map00440)
- Metabolic pathways (map01100)

[Comment]
- incomplete reaction
- methylation
